Csnk1d (MGI:MGI:1355272)
GO-CAM causal activity model. Organism: Mus musculus.

Annotated activities:
- Csnk1d acts causally upstream of or within non-motile cilium assembly (occurs in retina) [mutant phenotype: PMID 24648492]
- Csnk1d acts causally upstream of or within non-motile cilium assembly (occurs in kidney collecting duct cell) [mutant phenotype: PMID 24648492]
- Csnk1d acts causally upstream of or within non-motile cilium assembly (occurs in fibroblast) [mutant phenotype: PMID 24648492]